Relations of Homo sapiens ADCY1 in Comparative Toxicogenomics Database, through Pathway Commons
Pathway Commons computed the links between genes from records about chemicals. Many just mean that two genes share a chemical or a treatment in the cited papers.

ADCY1 has its expression controlled by INS [PMID 28628672]; NOG [PMID 27188386].
ADCY1 is affected by 17beta-estradiol [PMID 23019147]; 3-isobutyl-1-methyl-7H-xanthine [PMID 28628672]; 4,4'-sulfonyldiphenol [PMID 27685785, 28628672]; Aflatoxin B2 alpha [PMID 30157460]; N(alpha)-methyl-L-tryptophan [PMID 31054353]; Rosiglitazone [PMID 25596134]; S-(1,2-dichlorovinyl)-L-cysteine [PMID 35811015]; acrylamide [PMID 32763439]; aflatoxin B1 [PMID 30157460]; all-trans-retinoic acid [PMID 23724009]; benzo[a]pyrene [PMID 27901495, 30157460]; benzo[e]pyrene [PMID 30157460]; bisphenol A [PMID 27685785, 29097150, 31601247]; cisplatin [PMID 27392435]; cyclosporin A [PMID 25596134]; dexamethasone [PMID 28628672]; diethylstilbestrol [PMID 15766595]; dorsomorphin [PMID 27188386]; doxorubicin [PMID 29803840]; fenofibrate [PMID 25596134]; ibuprofen [PMID 25596134]; indometacin [PMID 28628672]; lipopolysaccharide [PMID 35811015]; methapyrilene [PMID 30157460]; methylmercury chloride [PMID 28001369].
ADCY1 is affected by obeticholic acid [PMID 27939613]; phenylmercury acetate [PMID 26272509, 27188386]; progesterone [PMID 19690047, 20864642]; silicon dioxide [PMID 25895662]; sodium arsenite [PMID 17879257]; sunitinib [PMID 31533062]; trichostatin A [PMID 24935251]; triclosan [PMID 30510588]; valproic acid [PMID 23179753, 24935251, 25979313, 26272509, 27188386, 28001369 and 1 more]; vorinostat [PMID 27188386].